Organism: Francisella philomiragia subsp. philomiragia (strain ATCC 25017 / CCUG 19701 / FSC 153 / O#319-036)

Member: S-adenosylmethionine:tRNA ribosyltransferase-isomerase, gene queA (Fphi_1447), UniProt B0TYS6, EC 2.4.99.17
  7-aminomethyl-7-carbaguanosine(34) in tRNA + S-adenosyl-L-methionine = epoxyqueuosine(34) in tRNA + adenine + L-methionine + 2 H(+) [RHEA:32155]
  Location: Cytoplasm
  Function: Transfers and isomerizes the ribose moiety from AdoMet to the 7-aminomethyl group of 7-deazaguanine (preQ1-tRNA) to give epoxyqueuosine (oQ-tRNA).
  Evidence for the pathway: by sequence model
Member: Queuine tRNA-ribosyltransferase, gene tgt (Fphi_1504), UniProt B0TYY3, EC 2.4.2.29
  7-aminomethyl-7-carbaguanine + guanosine(34) in tRNA = 7-aminomethyl-7-carbaguanosine(34) in tRNA + guanine [RHEA:24104]
  Cofactors: Zn(2+)
  Evidence for the pathway: by sequence model

Pathway: tRNA-queuosine biosynthesis (trna modification) in Francisella philomiragia subsp. philomiragia (strain ATCC 25017 / CCUG 19701 / FSC 153 / O#319-036).
